EC 2.8.4.3: tRNA-2-methylthio-N6-dimethylallyladenosine synthase (BRENDA)

Protein in Thermotoga maritima: miaB (Q9WZC1) [Pierrel 2003, Hernandez 2007, Landgraf 2013, Pierrel 2004, Forouhar 2013]
Reaction and mechanism in Thermotoga maritima: N6-dimethylallyladenine37 in tRNA + sulfur-(sulfur carrier) + 2 S-adenosyl-L-methionine + reduced electron acceptor = 2-(methylsulfanyl)-N6-dimethylallyladenine37 in tRNA + S-adenosyl-L-homocysteine + (sulfur carrier) + L-methionine + 5'-deoxyadenosine + electron acceptor ((overall reaction)) [Pierrel 2003]; N6-dimethylallyladenine37 in tRNA + sulfur-(sulfur carrier) + S-adenosyl-L-methionine + reduced electron acceptor = 2-sulfanyl-N6-dimethylallyladenine37 in tRNA + (sulfur carrier) + L-methionine + 5'-deoxyadenosine + electron acceptor ((1a)) [Pierrel 2003]; S-adenosyl-L-methionine + 2-sulfanyl-N6-dimethylallyladenine37 in tRNA = S-adenosyl-L-homocysteine + 2-(methylsulfanyl)-N6-dimethylallyladenine37 in tRNA ((1b)) [Pierrel 2003]
Natural substrates and products in Thermotoga maritima: N6-dimethylallyladenine37 in tRNA + sulfur-(sulfur carrier) + 2 S-adenosyl-L-methionine -> 2-methylthio-N6-dimethylallyladenine37 in tRNA + S-adenosyl-L-homocysteine + (sulfur carrier) + L-methionine + 5'-deoxyadenosine (methylthiolation of N-6-isopentenyl adenosine in tRNAs; product: overall reaction) [Pierrel 2003]
Substrates and products in Thermotoga maritima: N6-dimethylallyladenine37 in tRNA + sulfur-(sulfur carrier) + 2 S-adenosyl-L-methionine -> 2-methylthio-N6-dimethylallyladenine37 in tRNA + S-adenosyl-L-homocysteine + (sulfur carrier) + L-methionine + 5'-deoxyadenosine (product: overall reaction) [Pierrel 2003, Landgraf 2013]; enzyme catalyzes methyl transfer from S-adenosyl-L-methionine to an acid/base labile acceptor on the protein in the absence of their respective macromolecular substrates. Denaturation of the S-adenosyl-L-methionine-treated protein with acid results in production of ethanethiol. When the enzyme is first incubated with S-adenosyl-L-methionine in the absence of substrate and reductant and then incubated with excess S-adenosyl-L-[methyl-D3]methionine in the presence of substrate and reductant, production of the unlabeled product precedes production of the deuterated product, showing that the methylated species is chemically and kinetically competent to be an intermediate [Landgraf 2013]; MiaB protein is a bifunctional system, involved in both thiolation and methylation of N6-dimethylallyladenine. In this process, one molecule of S-adenosyl-L-methionine is converted to 5'-deoxyadenosine, probably through reductive cleavage and intermediate formation of a 5'-deoxyadenosyl radical as observed in other radical-S-adenosyl-L-methionine enzymes, and a second molecule of S-adenosyl-L-methionine is used as a methyl donor [Pierrel 2004]; N6-dimethylallyladenine in tRNA + sulfur-(sulfur carrier) + 2 S-adenosyl-L-methionine -> 2-methylthio-N6-dimethylallyladenine in tRNA + S-adenosyl-L-homocysteine + (sulfur carrier) + L-methionine + 5'-deoxyadenosine (substrate is a synthetic N6-dimethylallyladenine-containing RNA corresponding to the anticodon stem loop of tRNAPhe; product: overall reaction) [Pierrel 2004]; N6-dimethylallyladenine37 in tRNA + sulfur-(sulfur carrier) + 2 S-adenosyl-L-methionine -> 2-methylthio-N6-dimethylallyladenine37 in tRNA + S-adenosyl-L-homocysteine + (sulfur carrier) + L-methionine + 5'-deoxyadenosine [Pierrel 2004, Forouhar 2013]; N6-dimethylallyladenine37 in tRNA + sulfur-(sulfur carrier) + S-adenosyl-L-methionine -> 2-thio-N6-dimethylallyladenine37 in tRNA + (sulfur carrier) + L-methionine + 5'-deoxyadenosine [Pierrel 2004]; S-adenosyl-L-methionine + 2-thio-N6-dimethylallyladenine37 in tRNA -> S-adenosyl-L-homocysteine + 2-methylthio-N6-dimethylallyladenine37 in tRNA [Pierrel 2004]; mechanism involves activation of an exogenous sulfur cosubstrate at an exchangeable coordination site on the second iron-sulfur cluster, which remains intact during the reaction. The enzyme has two distinct [4Fe-4S] clusters for binding and activation of two different cosubstrates. The radical-SAM cluster most likely activates SAM to form the canonical Ado· radical, as proposed for all radical-SAM enzymes, whereas the second cluster serves to activate sulfide or methylsulfide through a still-undefined mechanism [Forouhar 2013]
Cofactors in Thermotoga maritima: S-adenosyl-L-methionine (the enzyme is a member of the superfamily of S-adenosyl-L-methionine-dependent radical (radical AdoMet) enzymes) [Pierrel 2003]; [4Fe-4S]-center (presence of two distinct [4Fe-4S]2+,1+ clusters in the protein. One is coordinated by residues Cys150, Cys154, and Cys157 in the radical-AdoMet motif, and the other is proposed to be coordinated by the three N-terminal conserved cysteines Cys10, Cys46, and Cys79. The two [4Fe-4S]2+ clusters have similar UV-visible absorption, resonance Raman, and Moessbauer properties but differ in terms of redox properties and the EPR properties of the reduced [4Fe-4S]1+ clusters) [Hernandez 2007]
Metals and ions in Thermotoga maritima: [4Fe-4S]-center (the sulfur donor is believed to be one of the [4Fe-4S] clusters, which is sacrificed in the process, so that in vitro the reaction is a single turnover. Presence of a [4Fe-4S]+2/+1 cluster under reducing and anaerobic conditions, whereas [3Fe-4S]+1 and [2Fe-2S]+2 forms are generated under aerobic conditions) [Pierrel 2003]
Function in Thermotoga maritima: physiological function (methylthiolation of N-6-isopentenyl adenosine in tRNAs) [Pierrel 2003]
Variants in Thermotoga maritima: C150/154/157A (mutant lacks the radical-S-adenosyl-L-methionine [4Fe-4S] cluster, inactive in an in vivo assay) [Hernandez 2007]
Subunits in Thermotoga maritima: x * 50000, SDS-PAGE [Pierrel 2003]; x * 50710, calculated from sequence [Pierrel 2003]
Molecular weight in Thermotoga maritima: 50000 Da (x * 50000, SDS-PAGE) [Pierrel 2003]; 50710 Da (x * 50710, calculated from sequence) [Pierrel 2003]
Temperature optimum in Thermotoga maritima: 65 °C (assay at) [Forouhar 2013]
Cloning in Thermotoga maritima: overexpression in Escherichia coli [Pierrel 2003]
Names used in Thermotoga maritima: 2-methylthio-N-6-isopentenyl adenosine synthase [Pierrel 2003]; MiaB [Pierrel 2003, Hernandez 2007]; TM0653 (locus name) [Pierrel 2003]; tRNA-i6A37 methylthiotransferase [Pierrel 2003]

Protein in Thermotoga maritima DSM 3109: miaB (Q9WZC1) [Pierrel 2003, Hernandez 2007, Landgraf 2013, Pierrel 2004, Forouhar 2013]
Natural substrates and products in Thermotoga maritima DSM 3109: N6-dimethylallyladenine37 in tRNA + sulfur-(sulfur carrier) + 2 S-adenosyl-L-methionine -> 2-methylthio-N6-dimethylallyladenine37 in tRNA + S-adenosyl-L-homocysteine + (sulfur carrier) + L-methionine + 5'-deoxyadenosine (methylthiolation of N-6-isopentenyl adenosine in tRNAs; product: overall reaction) [Pierrel 2003]
Substrates and products in Thermotoga maritima DSM 3109: N6-dimethylallyladenine37 in tRNA + sulfur-(sulfur carrier) + 2 S-adenosyl-L-methionine -> 2-methylthio-N6-dimethylallyladenine37 in tRNA + S-adenosyl-L-homocysteine + (sulfur carrier) + L-methionine + 5'-deoxyadenosine (product: overall reaction) [Pierrel 2003, Landgraf 2013]; enzyme catalyzes methyl transfer from S-adenosyl-L-methionine to an acid/base labile acceptor on the protein in the absence of their respective macromolecular substrates. Denaturation of the S-adenosyl-L-methionine-treated protein with acid results in production of ethanethiol. When the enzyme is first incubated with S-adenosyl-L-methionine in the absence of substrate and reductant and then incubated with excess S-adenosyl-L-[methyl-D3]methionine in the presence of substrate and reductant, production of the unlabeled product precedes production of the deuterated product, showing that the methylated species is chemically and kinetically competent to be an intermediate [Landgraf 2013]; MiaB protein is a bifunctional system, involved in both thiolation and methylation of N6-dimethylallyladenine. In this process, one molecule of S-adenosyl-L-methionine is converted to 5'-deoxyadenosine, probably through reductive cleavage and intermediate formation of a 5'-deoxyadenosyl radical as observed in other radical-S-adenosyl-L-methionine enzymes, and a second molecule of S-adenosyl-L-methionine is used as a methyl donor [Pierrel 2004]; N6-dimethylallyladenine in tRNA + sulfur-(sulfur carrier) + 2 S-adenosyl-L-methionine -> 2-methylthio-N6-dimethylallyladenine in tRNA + S-adenosyl-L-homocysteine + (sulfur carrier) + L-methionine + 5'-deoxyadenosine (substrate is a synthetic N6-dimethylallyladenine-containing RNA corresponding to the anticodon stem loop of tRNAPhe; product: overall reaction) [Pierrel 2004]; N6-dimethylallyladenine37 in tRNA + sulfur-(sulfur carrier) + 2 S-adenosyl-L-methionine -> 2-methylthio-N6-dimethylallyladenine37 in tRNA + S-adenosyl-L-homocysteine + (sulfur carrier) + L-methionine + 5'-deoxyadenosine [Pierrel 2004, Forouhar 2013]; N6-dimethylallyladenine37 in tRNA + sulfur-(sulfur carrier) + S-adenosyl-L-methionine -> 2-thio-N6-dimethylallyladenine37 in tRNA + (sulfur carrier) + L-methionine + 5'-deoxyadenosine [Pierrel 2004]; S-adenosyl-L-methionine + 2-thio-N6-dimethylallyladenine37 in tRNA -> S-adenosyl-L-homocysteine + 2-methylthio-N6-dimethylallyladenine37 in tRNA [Pierrel 2004]; mechanism involves activation of an exogenous sulfur cosubstrate at an exchangeable coordination site on the second iron-sulfur cluster, which remains intact during the reaction. The enzyme has two distinct [4Fe-4S] clusters for binding and activation of two different cosubstrates. The radical-SAM cluster most likely activates SAM to form the canonical Ado· radical, as proposed for all radical-SAM enzymes, whereas the second cluster serves to activate sulfide or methylsulfide through a still-undefined mechanism [Forouhar 2013]

Protein in Escherichia coli: miaB (P0AEI1) [Pierrel 2002, Boutigny 2013]
Cofactors in Escherichia coli: [4Fe-4S]-center (enzyme MiaB contains both iron and sulfide and an apoprotein form can chelate as much as 2.5-3 iron and 3-3.5 sulfur atoms per polypeptide chain. Under reducing and anaerobic conditions, a [4Fe-4S] cluster is present, whereas [2Fe-2S] and [3Fe-4S] forms are generated under aerobic conditions. Residues Cys157, Cys161, and Cys164 are involved in iron chelation, and the cluster is essential for activity) [Pierrel 2002]
Function in Escherichia coli: physiological function (enzym MiaB physically interacts with monothiol glutaredoxin, GrxD, and the FeS carrier protein NfuA, with MiaB with affinities compatible with an in vivo function. NfuA is able to transfer its cluster in vitro to MiaB, whereas GrxD is unable to do so. Cells lacking both GrxD and NfuA display a severe defect in in vivo MiaB activity) [Boutigny 2013]
Subunits in Escherichia coli: monomer (1 * 60000 SDS-PAGE, 1 * 53600, calculated, His-tagged recombinant protein) [Pierrel 2002]
Molecular weight in Escherichia coli: 53600 Da (1 * 60000 SDS-PAGE, 1 * 53600, calculated, His-tagged recombinant protein) [Pierrel 2002]; 60000 Da (gel filtration, His-tagged recombinan protein) [Pierrel 2002]
Cloning in Escherichia coli: expression in Escherichia coli [Pierrel 2002]

References:
[Pierrel 2003] Pierrel, F.; Hernandez, H.L.; Johnson, M.K.; Fontecave, M.; Atta, M. MiaB protein from Thermotoga maritima. Characterization of an extremely thermophilic tRNA-methylthiotransferase (2003), J. Biol. Chem., 278, 29515-29524.
[Hernandez 2007] Hernandez, H.L.; Pierrel, F.; Elleingand, E.; Garcia-Serres, R.; Huynh, B.H.; Johnson, M.K.; Fontecave, M.; Atta, M. MiaB, a bifunctional radical-S-adenosylmethionine enzyme involved in the thiolation and methylation of tRNA, contains two essential [4Fe-4S] clusters (2007), Biochemistry, 46, 5140-5147.
[Landgraf 2013] Landgraf, B.J.; Arcinas, A.J.; Lee, K.H.; Booker, S.J. Identification of an intermediate methyl carrier in the radical S-adenosylmethionine methylthiotransferases RimO and MiaB (2013), J. Am. Chem. Soc., 135, 15404-15416.
[Pierrel 2002] Pierrel, F.; Bjoerk, G.R.; Fontecave, M.; Atta, M. Enzymatic modification of tRNAs: MiaB is an iron-sulfur protein (2002), J. Biol. Chem., 277, 13367-13370.
[Pierrel 2004] Pierrel, F.; Douki, T.; Fontecave, M.; Atta, M. MiaB protein is a bifunctional radical-S-adenosylmethionine enzyme involved in thiolation and methylation of tRNA (2004), J. Biol. Chem., 279, 47555-47563.
[Boutigny 2013] Boutigny, S.; Saini, A.; Baidoo, E.E.; Yeung, N.; Keasling, J.D.; Butland, G. Physical and functional interactions of a monothiol glutaredoxin and an iron sulfur cluster carrier protein with the sulfur-donating radical S-adenosyl-L-methionine enzyme MiaB (2013), J. Biol. Chem., 288, 14200-14211.
[Forouhar 2013] Forouhar, F.; Arragain, S.; Atta, M.; Gambarelli, S.; Mouesca, J.M.; Hussain, M.; Xiao, R.; Kieffer-Jaquinod, S.; Seetharaman, J.; Acton, T.B.; Montelione, G.T.; Mulliez, E.; Hunt, J.F.; Fontecave, M. Two Fe-S clusters catalyze sulfur insertion by radical-SAM methylthiotransferases (2013), Nat. Chem. Biol., 9, 333-338.